Protein N6,N6-dimethyl-L-lysine (Homo sapiens): relations recorded in Recon X
Pathway Commons derived these pairs by rule from the database's reactions. Any PMIDs belong to those reactions, and may not test the pair.

Protein N6,N6-dimethyl-L-lysine is produced from S-adenosyl-L-methionine [PMID 14765126].
Protein N6,N6-dimethyl-L-lysine is used to produce Protein N6,N6,N6-trimethyl-L-lysine [PMID 14765126]; S-adenosyl-L-homocysteine [PMID 14765126].
Protein N6,N6-dimethyl-L-lysine reacts with S-adenosyl-L-methionine [PMID 14765126].